Toluene degradation in Pseudomonas putida (strain ATCC 700007 / DSM 6899 / JCM 31910 / BCRC 17059 / LMG 24140 / F1)

Class: Xenobiotic degradation

Member: Benzene 1,2-dioxygenase subunit alpha, gene bnzA (Pput_2881), UniProt A5W4F2, EC 1.14.12.3, 1.14.12.11
  benzene + NADH + O2 + H(+) = cis-1,2-dihydrobenzene-1,2-diol + NAD(+) [RHEA:13813]
  toluene + NADH + O2 + H(+) = (1S,2R)-3-methylcyclohexa-3,5-diene-1,2-diol + NAD(+) [RHEA:16737]
  Cofactors: [2Fe-2S] cluster, Fe cation
  Function: Catalyzes both the oxidation of benzene and toluene.
Member: Benzene 1,2-dioxygenase subunit beta, gene bnzB (Pput_2880), UniProt A5W4F1, EC 1.14.12.3, 1.14.12.11
  benzene + NADH + O2 + H(+) = cis-1,2-dihydrobenzene-1,2-diol + NAD(+) [RHEA:13813]
  toluene + NADH + O2 + H(+) = (1S,2R)-3-methylcyclohexa-3,5-diene-1,2-diol + NAD(+) [RHEA:16737]
  Cofactors: [2Fe-2S] cluster, Fe cation
Member: Toluene 1,2-dioxygenase system ferredoxin--NAD(+) reductase component, gene todA (Pput_2878), UniProt A5W4E9, EC 1.18.1.3
  2 reduced [2Fe-2S]-[ferredoxin] + NAD(+) + H(+) = 2 oxidized [2Fe-2S]-[ferredoxin] + NADH [RHEA:16521]
  Cofactors: FAD
Member: Toluene 1,2-dioxygenase system ferredoxin subunit, gene todB (Pput_2879), UniProt A5W4F0
  Function: This protein seems to be a 2Fe-2S ferredoxin.
Member: Cis-toluene dihydrodiol dehydrogenase, gene todD (Pput_2877), UniProt P13859, EC 1.3.1.-
  (1S,2R)-3-methylcyclohexa-3,5-diene-1,2-diol + NAD(+) = 3-methylcatechol + NADH + H(+) [RHEA:25193]
Member: 3-methylcatechol 2,3-dioxygenase, gene todE (Pput_2876), UniProt P13453, EC 1.13.11.-
  3-methylcatechol + O2 = 2-hydroxy-6-oxo-2,4-heptadienoate + H(+) [RHEA:48996]
  Cofactors: Fe(2+)
Member: 2-hydroxy-6-oxo-2,4-heptadienoate hydrolase, gene todF (Pput_2882), UniProt P23133, EC 3.7.1.25
  (2Z,4E)-2-hydroxy-6-oxohepta-2,4-dienoate + H2O = (2Z)-2-hydroxypenta-2,4-dienoate + acetate + H(+) [RHEA:59220] PMID:7944378
Member: 4-hydroxy-2-oxovalerate aldolase 1, gene todH (Pput_2873), UniProt P51018, EC 4.1.3.39
  (S)-4-hydroxy-2-oxopentanoate = acetaldehyde + pyruvate [RHEA:22624]
Member: TodF product hydratase, gene todJ (Pput_2875), UniProt P23149, EC 4.2.-.-
  Function: Converts the product of 2-hydroxy-6-oxo-2,4-heptadienoate hydrolase.
